Syp: innate immunity interactions
Curated in InnateDB. Organism: Mus musculus.

Syp physically interacts with Il6st (physical interaction). coimmunoprecipitation, fibroblast, PMID 7559603
Syp physically interacts with Jak2 (physical interaction). coimmunoprecipitation, fibroblast, PMID 7559603